Possible Homo sapiens genes, matched automatically to the figure's text: PGM1, GAD1, GPD2, TDH, PGK1, ENO2, ENO1, SQSTM1, POC5

Caption: Glucose metabolic pathway response. Illustrative pathways of ethanol- and inhibitor-tolerant mutant Saccharomyces cerevisiae NRRL Y-50316 involved in trehalose-glycolysis-pentose phosphate pathway in response to ethanol challenges inferred by dynamic quantitative mRNA expression analysis and metabolic profiling analysis compared with its parental strain NRRL Y-50049. Dark green arrowed lines and letters indicate high levels (5.1-60 fold increase for at least one critical time point) of mRNA expression and enhanced pathways, green for significant levels (1.5-5 fold increase for at least one critical time point) of enhanced transcription and pathways; black indicates normal or nearly normal levels of transcription and pathway events, red for repressed expression, reactions, or pathways. Bold lines and letters indicate the levels of expression and pathways are statistically significant at P < 0.05. Reactions involved in NAD(P)H regeneration steps are circled in blue.
Paper: Quantitative transcription dynamic analysis reveals candidate genes and key regulators for ethanol tolerance in Saccharomyces cerevisiae. Menggen Ma, et al. BMC Microbiol. 2010;10:169-169. PMC2903563, F7
Pathway figure: Glucose metabolic pathway response
